Anacyclin
KEGG compound C08396
Also called: (2E,4E)-N-(2-Methylpropyl)-2,4-tetradecadiene-8,10-diynamide

Properties:
Formula: C18H25NO
Exact mass: 271.1936
Mol weight: 271.40

Classification:
Lipids > FA  Fatty acyls > FA08 Fatty amides > FA0802 N-acyl amines

Cross-references:
CAS: 94413-18-0
PubChem: 10592
LIPIDMAPS: LMFA08020165
KNApSAcK: C00001273
NIKKAJI: J358.117I
